NADH:ubiquinone oxidoreductase supernumerary subunits
Organism: Homo sapiens
Source: HGNC, mainclass

Members (30):
NDUFA1, NDUFA10, NDUFA11, NDUFA12, NDUFA13, NDUFA2, NDUFA3, NDUFA5, NDUFA6, NDUFA7, NDUFA8, NDUFA9, NDUFAB1, NDUFB1, NDUFB10, NDUFB11, NDUFB2, NDUFB3, NDUFB4, NDUFB5, NDUFB6, NDUFB7, NDUFB8, NDUFB9, NDUFC1, NDUFC2, NDUFS4, NDUFS5, NDUFS6, NDUFV3